THAP11: innate immunity interactions
Curated in InnateDB. Organism: Homo sapiens.

CTBP1 physically associates with THAP11 (physical association). coimmunoprecipitation, epithelial cell, embryonic kidney cell line, PMID 21988832